RTT106 (SGD:S000005150)
Organism: Saccharomyces cerevisiae S288C
Type: Gene Ontology causal activity model

Annotated activities:
- RTT106 has double-stranded DNA binding [PMID 20007951]
- RTT106 has histone binding; input HHF2 [PMID 16157874]
- RTT106 has histone binding; input HHT2 [PMID 16157874]
- RTT106 has histone binding [PMID 18662540]
- RTT106 has histone binding; input HHF1 [PMID 16157874]
- RTT106 has histone binding; input HHT1 [PMID 16157874]
- RTT106 acts in transcription elongation by RNA polymerase II [PMID 18708354]
- RTT106 acts in chromatin organization [PMID 18708354]
- RTT106 acts in heterochromatin formation [PMID 17410207]
- RTT106 acts in DNA replication-dependent chromatin assembly [PMID 18662540]
- RTT106 acts in negative regulation of transcription by RNA polymerase II [PMID 19683497]
Other statements:
- RTT106 (located in nucleus) [PMID 14562095]